Organism: Buchnera aphidicola subsp. Acyrthosiphon pisum (strain Tuc7)

Sub-pathway: nicotinate D-ribonucleotide from nicotinate
Step 1 of 1: Nicotinate phosphoribosyltransferase, gene pncB (BUAPTUC7_355), UniProt B8D7P8, EC 6.3.4.21
  5-phospho-alpha-D-ribose 1-diphosphate + nicotinate + ATP + H2O = nicotinate beta-D-ribonucleotide + ADP + phosphate + diphosphate [RHEA:36163]
  Function: Catalyzes the synthesis of beta-nicotinate D-ribonucleotide from nicotinate and 5-phospho-D-ribose 1-phosphate at the expense of ATP.
  Evidence for the pathway: by sequence model

Sub-pathway: deamido-NAD(+) from nicotinate D-ribonucleotide
Step 1 of 1: Probable nicotinate-nucleotide adenylyltransferase, gene nadD (BUAPTUC7_440), UniProt B8D7X6, EC 2.7.7.18
  nicotinate beta-D-ribonucleotide + ATP + H(+) = deamido-NAD(+) + diphosphate [RHEA:22860]
  Evidence for the pathway: by sequence model

Sub-pathway: NAD(+) from deamido-NAD(+) (ammonia route)
Step 1 of 1: NH(3)-dependent NAD(+) synthetase, gene nadE (BUAPTUC7_172), UniProt B8D778, EC 6.3.1.5
  deamido-NAD(+) + NH4(+) + ATP = AMP + diphosphate + NAD(+) + H(+) [RHEA:21188]
  Function: Catalyzes the ATP-dependent amidation of deamido-NAD to form NAD. Uses ammonia as a nitrogen source.
  Evidence for the pathway: by sequence model

Pathway: NAD(+) biosynthesis (cofactor biosynthesis) in Buchnera aphidicola subsp. Acyrthosiphon pisum (strain Tuc7).
